The transcriptional and posttranscriptional regulation of LDLR expression
Dysregulation of the Low-Density Lipoprotein Receptor Pathway Is Involved in Lipid Disorder-Mediated Organ Injury. Yang Zhang, et al. Int J Biol Sci. 2016;12(5):569-579. PMC4807419, F1

The transcriptional and posttranscriptional regulation of LDLR expression. The expression of LDLR is tightly regulated at transcriptional and posttranscriptional levels. When the intracellular concentration of cholesterol is high, the sterol sensor protein SCAP undergoes a conformational change that permits it to bind to Insig-1, which then forms SREBP-2/SCAP/Insig-1 ternary complex. The binding of the Insig proteins traps SREBP-2/SCAP in the ER membrane so that the SREBP-2 is not able to reach the Golgi apparatus for cleavage, and the LDLR gene expression decreases accordingly. As a result, cholesterol uptake is inhibited, and the cells establish cholesterol homeostasis. In contrast, when the cells are low on cholesterol, SCAP does not interact with the Insig proteins. The SREBP-2/SCAP complex is therefore free to leave the ER. After reaching the Golgi apparatus, the transcriptionally active domain of the SREBP-2 precursor will be proteolytically cleaved to release the mature form of nSREBP-2 in the Golgi membrane, while SCAP returns to the ER for recycling. The nSREBP-2 enters into the nucleus and binds with SRE to activate LDLR gene transcription. At the posttranscriptional level, the secreted form of PCSK9 specifically binds to LDLR to form the PCSK9/LDLR complex. In the presence of ARH, the LDLR/PCSK9 complex is internalized into the cells. After entering the endosome, the binding of PCSK9 and LDLR is further strengthened, preventing recycling of the LDLR from the endosome back to the cell surface and/or directing the LDLR to the lysosome where it is degraded. Alternatively, in an intracellular pathway, the nascent PCSK9 combines directly with LDLR in the Golgi apparatus, which mediates degradation in the lysosomes. LDLR, low density lipoprotein receptor; SREBP-2, sterol regulatory element-binding protein-2; nSREBP-2, nuclear SREBP-2; SCAP, SREBP cleavage activating protein; SRE, sterol regulatory element; ARH, autosomal recessive hypercholesterolaemia; PCSK9, proprotein convertase subtilisin kexin 9; ER, endoplasmic reticulum.

Text mining of the figure suggests these Homo sapiens genes: PCSK9, LDLR, SCAP
